(R)-pantothenate biosynthesis in Salmonella paratyphi A (strain ATCC 9150 / SARB42)

Class: Cofactor biosynthesis

Sub-pathway: (R)-pantoate from 3-methyl-2-oxobutanoate
Step 1 of 2: 3-methyl-2-oxobutanoate hydroxymethyltransferase, gene panB (SPA0188), UniProt Q5PIN3, EC 2.1.2.11
  (6R)-5,10-methylene-5,6,7,8-tetrahydrofolate + 3-methyl-2-oxobutanoate + H2O = 2-dehydropantoate + (6S)-5,6,7,8-tetrahydrofolate [RHEA:11824]
  Cofactors: Mg(2+)
  Location: Cytoplasm
  Function: Catalyzes the reversible reaction in which hydroxymethyl group from 5,10-methylenetetrahydrofolate is transferred onto alpha-ketoisovalerate to form ketopantoate.
  Evidence for the pathway: by sequence model

Sub-pathway: beta-alanine from L-aspartate
Step 1 of 1: Aspartate 1-decarboxylase, gene panD (SPA0186), UniProt Q5PDB9, EC 4.1.1.11
  L-aspartate + H(+) = beta-alanine + CO2 [RHEA:19497]
  Cofactors: pyruvate
  Location: Cytoplasm
  Evidence for the pathway: by sequence model

Sub-pathway: (R)-pantothenate from (R)-pantoate and beta-alanine
Step 1 of 1: Pantothenate synthetase, gene panC (SPA0187), UniProt Q5PDB8, EC 6.3.2.1
  (R)-pantoate + beta-alanine + ATP = (R)-pantothenate + AMP + diphosphate + H(+) [RHEA:10912]
  Location: Cytoplasm
  Function: Catalyzes the condensation of pantoate with beta-alanine in an ATP-dependent reaction via a pantoyl-adenylate intermediate.
  Evidence for the pathway: by sequence model
